MNXR145289: 1D-myo-inositol 2-Acetamido-2-deoxy-D-glucopyranoside deacetylase

Reaction: acetate + 1D-myo-inositol 2-deoxy-D-glucopyranoside = 1D-myo-inositol 2-Acetamido-2-deoxy-D-glucopyranoside + H2O
Not balanced or not checked.
Compounds:
- acetate (MNXM26; chebi:30089), C2H3O2, charge -1, SMILES CC(=O)[O-]
- 1D-myo-inositol 2-deoxy-D-glucopyranoside (MNXM727587; seedM:cpd15963)
- 1D-myo-inositol 2-Acetamido-2-deoxy-D-glucopyranoside (MNXM732397; seedM:cpd15962)
- H2O (WATER; mnx:WATER), H2O, charge 0, SMILES [H]O[H]

The same reaction in each source database:
- ModelSEED rxn10807 (1D-myo-inositol 2-Acetamido-2-deoxy-D-glucopyranoside deacetylase; IGAMD): H2O + 1D-myo-inositol 2-Acetamido-2-deoxy-D-glucopyranoside = Acetate + 1D-myo-inositol 2-deoxy-D-glucopyranoside
